Organism: Danio rerio
EC: 2.7.7.43
Specific function: Catalyzes the activation of N-acetylneuraminic acid (NeuNAc) to cytidine 5'-monophosphate N-acetylneuraminic acid (CMP-NeuNAc), a substrate required for the addition of sialic acid. Also has activity towards N-glycolylneuraminic acid (Neu5Gc). Has weak activity towards 2-keto-3-deoxy-D-glycero-D-galacto-nononic acid (KDN).
Domains: CTP_transf_3 (PF02348)

## Pathways
Amino sugar and nucleotide sugar metabolism (map00520); N-acetylneuraminate metabolism

## Gene Ontology
Biological process: N-acetylneuraminate metabolic process
Cellular component: nucleus
Molecular function: N-acylneuraminate cytidylyltransferase activity

## References
PMID 23594743, PMID 22351762

Protein: N-acylneuraminate cytidylyltransferase A (gene CMASA, UniProt Q0E671, HMDBP14370); also called CMP-sialic acid synthetase 1